Left side:
- (5Z,8Z,11Z,14Z,17Z)-eicosapentaenoate [all-cis-5,8,11,14,17-icosapentaenoate]: CHEBI:58562; formula C20H29O2, charge -1; SMILES CC/C=C\C/C=C\C/C=C\C/C=C\C/C=C\CCCC(=O)[O-]
- O2 [dioxygen]: CHEBI:15379; formula O2, charge 0; SMILES O=O
Right side:
- (12S)-hydroperoxy-(5Z,8Z,10E,14Z,17Z)-eicosapentaenoate [12(S)-HpEPE(1−)]: CHEBI:90772; formula C20H29O4, charge -1; SMILES CC/C=C\C/C=C\C[C@@H](/C=C/C=C\C/C=C\CCCC(=O)[O-])OO
Reaction SMILES (left to right): CC/C=C\C/C=C\C/C=C\C/C=C\C/C=C\CCCC(=O)[O-].O=O>>CC/C=C\C/C=C\C[C@@H](/C=C/C=C\C/C=C\CCCC(=O)[O-])OO
Status: approved, chemically balanced.

Enzymes curated in Swiss-Prot (3 proteins, 3 organisms):
- Homo sapiens (Human): ALOX12, Polyunsaturated fatty acid lipoxygenase ALOX12 (P18054; physiological direction left-to-right; experimental; PMID:22984144)
- Mus musculus (Mouse): Alox12, Polyunsaturated fatty acid lipoxygenase ALOX12 (P39655; physiological direction left-to-right; by similarity)
- Rattus norvegicus (Rat): Alox12, Polyunsaturated fatty acid lipoxygenase ALOX12 (F1LQ70; physiological direction left-to-right; by similarity)

Literature: PMID:22984144

These participants make up RHEA:48704: (5Z,8Z,11Z,14Z,17Z)-eicosapentaenoate + O2 = (12S)-hydroperoxy-(5Z,8Z,10E,14Z,17Z)-eicosapentaenoate
Specific form of: (5Z,8Z,11Z,14Z,17Z)-eicosapentaenoate + O2 = (5Z,7Z,8Z,10E,14Z,17Z)-12-hydroperoxyeicosapentaenoate (RHEA:41344)
